EC 3.1, Acting on ester bonds (SABIO-RK enzyme)
Class: Hydrolases > Acting on ester bonds

Reactions measured:
- H2O + D-Glycero-D-manno-heptose 1,7-bisphosphate <-> Phosphate + D-Glycero-D-manno-heptose 1-phosphate
- H2O + Bis-4-nitrophenyl phosphate <-> 4-Nitrophenyl phosphate + p-Nitrophenol
- H2O + Isoamyl acetate <-> Acetate + 3-Methylbutanol
- H2O + Isobutyl acetate <-> Acetate + Isobutanol
- H2O + AK88 <-> 5'-Phospho-G-U-A-U-(T)-3'-DABCYL + 5'-FAM-U-A-A-(2'-OH)-C-A-3'
- H2O + Single-stranded DNA <-> dAMP + Single-stranded DNA
- H2O + Double-stranded DNA <-> dAMP + Double-stranded DNA
- H2O + RNA <-> AMP + RNA
- H2O + RNA <-> n RNA
- H2O + 4-Nitrophenyl phenyl phosphonate <-> p-Nitrophenol + Phenyl phosphonate
- H2O + p-Nitrophenylthymidine phosphate <-> dTMP + p-Nitrophenol
- H2O + 3',5'-Cyclic AMP <-> Adenosine 3'-phosphate